Organisms with evidence: Escherichia coli str. K-12 substr. MG1655, Saccharomyces cerevisiae, Pseudomonas fluorescens, Cupriavidus necator H16, Homo sapiens, Clostridium kluyveri, Clostridium aminobutyricum, Nitrosopumilus maritimus, Metallosphaera sedula, Arabidopsis thaliana, Peptoniphilus asaccharolyticus, Halobacterium salinarum
Source: MetaCyc
The source copy stores no step order; order and directions below are inferred from shared metabolites.

Steps:
1. 4-aminobutanoate + 2-oxoglutarate <=> succinate semialdehyde + L-glutamate (EC 2.6.1.19)
   enzyme: 4-aminobutyrate transaminase [Escherichia coli], encoded by gabT (b2662); cofactors: pyridoxal 5'-phosphate; inhibited by phenylhydrazine, carboxymethoxylamine, N-ethylmaleimide, Hg2+, 5,5'-dithio-bis-2-nitrobenzoate, gabaculine, hydroxylamine; located in cytosol
   enzyme: gamma-aminobutyrate transaminase [Saccharomyces cerevisiae], encoded by UGA1 (YGR019W); cofactors: pyridoxal 5'-phosphate
   enzyme: 4-aminobutyrate transaminase [Pseudomonas fluorescens], encoded by gabT (Q4KKA1)
   enzyme: 4-aminobutyrate aminotransferase [Escherichia coli], encoded by puuE (b1302); cofactors: pyridoxal 5'-phosphate; located in cytosol
   enzyme: 4-aminobutyrate aminotransferase [Ralstonia eutropha], encoded by gabT (Q0K2K2)
   enzyme: 4-aminobutyrate aminotransferase [Homo sapiens], encoded by ABAT (P80404); cofactors: pyridoxal 5'-phosphate; inhibited by vigabatrin; located in mitochondrial lumen
2. succinate semialdehyde + NADH + H+ => 4-hydroxybutanoate + NAD+ (EC 1.1.1.61)
   enzyme: 4-hydroxybutyrate dehydrogenase [Clostridium kluyveri], encoded by 4hbD (CKL_3014); cofactors: Cu2+, Fe3+; inhibited by oxygen
   enzyme: 4-hydroxybutyrate dehydrogenase [Clostridium aminobutyricum], encoded by abfH (Q9RM85)
   enzyme: succinate semialdehyde reductase [Escherichia coli], encoded by yihU (b3882); located in cytosol
3. acetyl-CoA + 4-hydroxybutanoate => acetate + 4-hydroxybutanoyl-CoA (EC 2.8.3.M6)
   enzyme: 4-hydroxybutyrate CoA-transferase [Clostridium aminobutyricum], encoded by abfT (Q9RM86)
   enzyme: 4-hydroxybutyrate coenzyme A transferase [Clostridium kluyveri], encoded by cat2 (CKL_3018)
4. 4-hydroxybutanoyl-CoA => crotonyl-CoA + H2O (EC 4.2.1.120)
   enzyme: 4-hydroxybutanoyl-CoA dehydratase [Nitrosopumilus maritimus], encoded by Nmar_0207 (A9A1Y2)
   enzyme: 4-hydroxybutyryl-CoA dehydratase [Metallosphaera sedula], encoded by hbd (A4YGC7); cofactors: a [4Fe-4S] iron-sulfur cluster, FAD
   enzyme: 4-hydroxybutyryl-CoA dehydratase [Clostridium aminobutyricum], encoded by abfD (P55792); cofactors: a [4Fe-4S] iron-sulfur cluster, FAD
   enzyme: 4-hydroxybutyryl-CoA dehydratase, gene not recorded (protein 4-hydroxybutyryl-CoA dehydratase subunit); cofactors: FAD, an iron-sulfur cluster
5. crotonyl-CoA + 2 NADH + 2 oxidized ferredoxin [iron-sulfur] cluster => butanoyl-CoA + 2 NAD+ + 2 reduced ferredoxin [iron-sulfur] cluster (EC 1.3.1.109)
   enzyme: butanoyl-CoA dehydrogenase (NAD+, ferredoxin), gene not recorded
6. L-glutamate + H2O + NAD+ <=> 2-oxoglutarate + ammonium + NADH + H+ (EC 1.4.1.2)
   enzyme: glutamate dehydrogenase (NAD-dependent), gene not recorded (protein glutamate dehydrogenase α subunit)
   enzyme: NAD-dependent glutamate dehydrogenase [Saccharomyces cerevisiae], encoded by GDH2 (YDL215C)
   enzyme: glutamate dehydrogenase (NAD-dependent), gene not recorded (protein NAD-glutamate dehydrogenase subunit); activated by L-arginine, L-threonine, L-serine, L-lysine, L-histidine, L-methionine, L-asparagine, glycine, L-tryptophan, L-cysteine, L-valine, L-glutamine, L-alanine, L-tyrosine, L-leucine, L-aspartate, L-phenylalanine, L-isoleucine; inhibited by oxaloacetate (noncompetitive), hydroxylamine (competitive), adipate (competitive), succinate (noncompetitive), NADP+ (noncompetitive), glutarate (competitive), L-glutamate (noncompetitive), NADH (competitive), fumarate (noncompetitive), 2-oxoglutarate, (S)-malate (noncompetitive)
   enzyme: glutamate dehydrogenase, gene not recorded (protein glutamate dehydrogenase subunit)
   enzyme: glutamate dehydrogenase (NAD-dependent) [Arabidopsis thaliana], encoded by GDH2 (At5g07440)
   enzyme: glutamate dehydrogenase (NAD-dependent) [Peptoniphilus asaccharolyticus], encoded by gdhA (P28997)
   enzyme: glutamate dehydrogenase [Halobacterium salinarum], encoded by gdhA
   enzyme: glutamate dehydrogenase [Arabidopsis thaliana], encoded by GDH1
7. butanoate + acetyl-CoA <=> butanoyl-CoA + acetate (EC 2.8.3.1, 2.8.3.8)
   enzyme: acetate CoA-transferase [Clostridium kluyveri], encoded by cat3 (A5N390)
   enzyme: acetate CoA-transferase, gene not recorded

Genes (16): gabT, UGA1, puuE, ABAT, 4hbD, abfH, yihU, abfT, cat2, Nmar_0207, hbd, abfD, GDH2, gdhA, GDH1, cat3

This is the pathway 4-aminobutanoate degradation V

Identifier: PWY-5022
Synonyms: GABA degradation,4-aminobutyrate degradation V,4-aminobutanoic acid degradation V
Pathway class: 4-Aminobutanoate Degradation; Fermentation to Butanoate
Expected taxonomic range: Bacillota
